Cell type: Phloem_seive_element_precursors, procambial_meristem, seedling
Species: Zea mays
Database: GreenCells
Tissue: seedling

Published markers (2):
- Zm00001d012350:  -; https://doi.org/10.1016/j.cell.2021.04.014
- Zm00001d038269:  -; https://doi.org/10.1016/j.cell.2021.04.014
